Organism: Oceanicola batsensis HTCC2597
Source: RegPrecise 3
Regulator type: RNA regulatory element
Size: 4 genes in 1 operons
Method: comparative genomics reconstruction; positions are relative to the first gene's start codon

Regulated operons:
- cbtC-cobW-RSP_2081-cobN. Element: GCACAACCGAAAGGC... at -244 (score 106.7). Genes: cbtC (OB2597_10304): Predicted cobalt transporter CbtC; cobW (OB2597_10309): CobW GTPase involved in cobalt insertion for B12 biosynthesis; RSP_2081 (OB2597_10314): Histone acetyltransferase HPA2 and related acetyltransferases; cobN (OB2597_10319): CobN component of cobalt chelatase involved in B12 biosynthesis.

Regulon: Cobalamin regulon
Biological process: Cobalamin biosynthesis
Effector: Adenosylcobalamin
Regulator family: RF00174
Regulog: Cobalamin - Rhodobacterales
